Organism: Homo sapiens
Source: DisGeNet, disease

Members (85):
A2M, AFM, AHSG, ALB, AMBP, AMN, ATP5F1B, AVP, B2M, BAX, BDKRB2, C3, CCR5, CD44, CLU, CP, CST3, CYP2C19, CYP2C9, CYP2D6, EDN1, EGFR, EPHX2, EPO, FSTL1, G6PD, GAS6, GC, GFER, GPNMB, GSK3B, GSTA1, GSTM2, GSTP1, HAVCR1, HBEGF, HBG2, HEXB, HMOX1, HP, HPX, HSPA1A, IFNA2, IGF1, IGFBP1, IL10, IL20, IL6, INS, KLK1
KNG1, LCN2, LRP2, MPO, MTHFR, NFE2L2, NFKB1, NOS2, NOS3, NPPA, NQO1, OCLN, ORM1, PLG, PPARG, RAPGEF3, SERPINA1, SIRT1, SLC11A1, SLC22A12, SLC22A24, SOD1, SPP1, TF, TFF3, TGFB1, TLR2, TLR4, TNF, TNFRSF12A, TP53, TTR, UGT1A1, UGT1A9, VEGFA

Category: Acute Kidney Insufficiency